DISC1 as a key lead in studying cortical development and associated brain disorders
DISC1 as a key lead in studying cortical development and associated brain disorders. Soumya Narayan, et al. Neuroscientist. ;19(5):451-464. PMC3954825, F2

Cell non-autonomous mechanisms that regulate cortical development consist of cell signaling events initiated by extracellular factors in the cytoplasm or through cell-cell interaction. Three key cell non-autonomous mechanisms involving DISC1 are the NRG1/ErbB and canonical Wnt pathways which play a role in progenitor proliferation, and the Reelin cascade which is important for neuronal migration and positioning. Roles for DISC1 have been reported in each of these pathways, suggesting that DISC1 may be an important molecule in studying how these pathways interact with one another. In the NRG1/ErbB signaling pathway, binding of NRG1 to its receptors ErbB2/3 activates PI3K/Akt signaling which increases expression of DISC1 in primary neurons. DISC1 also inhibits the formation of the β-catenin degradation complex by binding GSK3β, therefore leading to β-catenin stabilization and up regulation of Wnt signaling. DISC1 and APP interact with phosphorylated Dab1, a key downstream target of Reelin. Together with LIS1, which also interacts with phosphorylated Dab1, DISC1 is likely to play a role in modulating intracellular downstream signaling of Reelin.

Text mining of the figure suggests these Homo sapiens genes: NRG1, ERBB3, ERBB2, APC, DISC1, GSK3B, CTNNB1, TF, DAB1, APP, VLDLR
